ANKRD44-AS1 (Homo sapiens): relations recorded in Comparative Toxicogenomics Database

ANKRD44-AS1 is affected by diuron [PMID 35967413].